# MALITSKY_MYB34_UP

Organism: Arabidopsis thaliana
Source: PlantGSEA

Up-regulated genes in MYB34 (Table S4 PubmedID:18829985)

In this study, transcriptomics and metabolomics Data were integrated in order to examine the regulation of glucosinolate (GS) biosynthesis in Arabidopsis (Arabidopsis thaliana) and its interface with pathways of primary metabolism. Our genetic material for analyses were transgenic plants overexpressing members of two clades of genes (ALTERED TRYPTOPHAN REGULatION1 [atR1]-like and MYB28-like) that regulate the aliphatic and indole GS biosynthetic pathways (AGs and IGs, respectively). We show that activity of these regulators is not restricted to the metabolic space surrounding GS biosynthesis but is tightly linked to more distal metabolic networks of primary metabolism. This suggests that with similarity to the regulators we have investigated here, other factors controlling pathways of secondary metabolism might also control core pathways of central metabolism. The relatively broad view of transcripts and metabolites altered in transgenic plants overexpressing the different factors underlined novel links of GS metabolism to additional metabolic pathways, including those of jasmonic acid, folate, benzoic acid, and various phenylpropanoids. It also revealed transcriptional and metabolic hubs in the "distal" network of metabolic pathways supplying precursors to GS biosynthesis and that overexpression of the atR1-like clade genes has a much broader effect on the metabolism of indolic compounds than described previously. While the reciprocal, negative cross talk between the methionine and tryptophan pathways that generate GSs in Arabidopsis has been suggested previously, we now show that it is not restricted to AGs and IGs but includes additional metabolites, such as the phytoalexin camalexin. Combining the profiling Data of transgenic lines with gene expression correlation analysis allowed us to propose a model of how the balance in the metabolic network is maintained by the GS biosynthesis regulators. It appears that atR1/MYB34 is an important mediator between the gene activities of the two clades. While it is very similar to the atR1-like clade members in terms of downstream gene targets, its expression is highly correlated with that of the MYB28-like clade members. Finally, we used the unique transgenic plants obtained here to show that AGs are likely more potent deterrents of the whitefly Bemisia tabaci compared with IGs. The influence on insect behavior raises an important question for future investigation of the functional aspect of our initial finding, which pointed to enriched expression of the MYB28-like clade genes in the abaxial domain of the Arabidopsis leaf

Genes (89):
- AAO3 (abscisic aldehyde oxidase 3)
- ADT4 (arogenate dehydratase 4)
- ADT5 (arogenate dehydratase 5)
- AK3 (aspartate kinase 3)
- AKN2 (APS-kinase 2)
- AO1
- AOP1 (2-oxoglutarate (2OG) and Fe(II)-dependent oxygenase superfamily protein)
- APK (APS kinase)
- APR1 (APS reductase 1)
- APR3 (APS reductase 3)
- APS1 (ATP sulfurylase 1)
- APS3 (Pseudouridine synthase/archaeosine transglycosylase-like family protein)
- ASA1 (anthranilate synthase alpha subunit 1)
- ASB1 (anthranilate synthase beta subunit 1)
- ASP2 (aspartate aminotransferase 2)
- ASP3 (aspartate aminotransferase 3)
- AST56 (STAS domain / Sulfate transporter family)
- AT1G24807 (Glutamine amidotransferase type 1 family protein)
- AT1G24909 (Glutamine amidotransferase type 1 family protein)
- AT1G25083 (Glutamine amidotransferase type 1 family protein)
- AT1G25155 (Glutamine amidotransferase type 1 family protein)
- AT1G48860 (RNA 3'-terminal phosphate cyclase/enolpyruvate transferase, alpha/beta)
- AT2G04400 (Aldolase-type TIM barrel family protein)
- AT2G25450 (2-oxoglutarate (2OG) and Fe(II)-dependent oxygenase superfamily protein)
- AT2G45300 (RNA 3'-terminal phosphate cyclase/enolpyruvate transferase, alpha/beta)
- AT4G02610 (Aldolase-type TIM barrel family protein)
- AT5G14590 (Isocitrate/isopropylmalate dehydrogenase family protein)
- AT5G43450 (2-oxoglutarate (2OG) and Fe(II)-dependent oxygenase superfamily protein)
- AT5G57890 (Glutamine amidotransferase type 1 family protein)
- AT5G66120 (3-dehydroquinate synthase)
- ATMS1 (Cobalamin-independent synthase family protein)
- BCAT4 (branched-chain aminotransferase4)
- BIO1 (adenosylmethionine-8-amino-7-oxononanoate transaminase)
- c-NAD-MDH2 (Lactate/malate dehydrogenase family protein)
- CARAB-AK-LYS (Aspartate kinase family protein)
- CBL (cystathionine beta-lyase)
- CORI3 (Tyrosine transaminase family protein)
- CSY2 (citrate synthase 2)
- CYP79B2 (cytochrome P450, family 79, subfamily B, polypeptide 2)
- CYP79B3 (cytochrome P450, family 79, subfamily B, polypeptide 3)
- CYP79F1 (cytochrome p450 79f1)
- CYP79F2 (cytochrome P450, family 79, subfamily F, polypeptide 2)
- CYP83A1 (cytochrome P450, family 83, subfamily A, polypeptide 1)
- CYP83B1 (cytochrome P450, family 83, subfamily B, polypeptide 1)
- DFB (DHFS-FPGS homolog B)
- DHS1 (3-deoxy-D-arabino-heptulosonate 7-phosphate synthase 1)
- EDA36 (Pyridoxal phosphate (PLP)-dependent transferases superfamily protein)
- EDA9 (D-3-phosphoglycerate dehydrogenase)
- EMB1144 (chorismate synthase, putative / 5-enolpyruvylshikimate-3-phosphate phospholyase)
- GLT1 (NADH-dependent glutamate synthase 1)
- GLU2 (glutamate synthase 2)
- HMT3 (homocysteine S-methyltransferase 3)
- HSK (homoserine kinase)
- ICDH (isocitrate dehydrogenase)
- IMS2 (2-isopropylmalate synthase 2)
- MAM1 (methylthioalkylmalate synthase 1)
- MEE32 (dehydroquinate dehydratase, putative / shikimate dehydrogenase)
- MOT2 (sulfate transmembrane transporter)
- MS2 (methionine synthase 2)
- MTO1 (Pyridoxal phosphate (PLP)-dependent transferases superfamily protein)
- MYB34 (myb domain protein 34)
- NIT3 (nitrilase 3)
- OASB (O-acetylserine (thiol) lyase B)
- OASC (O-acetylserine (thiol) lyase isoform C)
- PAI1 (phosphoribosylanthranilate isomerase 1)
- PAI2 (phosphoribosylanthranilate isomerase 2)
- PAI3 (phosphoribosylanthranilate isomerase 3)
- PMDH1 (peroxisomal NAD-malate dehydrogenase 1)
- SAM1 (S-adenosylmethionine synthetase 1)
- SERAT2;1 (serine acetyltransferase 2;1)
- SERAT2;2 (serine acetyltransferase 2;2)
- SHM4 (serine hydroxymethyltransferase 4)
- SHM7 (serine hydroxymethyltransferase 7)
- SIR (sulfite reductase)
- SK2 (shikimate kinase 2)
- SOT16 (sulfotransferase 16)
- SOT17 (sulfotransferase 17)
- SOT18 (desulfo-glucosinolate sulfotransferase 18)
- SOX (sulfite oxidase)
- SULTR1;2 (sulfate transporter 1;2)
- SULTR2;1 (slufate transporter 2;1)
- SULTR4;1 (sulfate transporter 4.1)
- SULTR4;2 (sulfate transporter 4;2)
- SUR1 (Tyrosine transaminase family protein)
- TRP1
- TSB1 (tryptophan synthase beta-subunit 1)
- TSB2 (tryptophan synthase beta-subunit 2)
- UGT74B1 (UDP-glucosyl transferase 74B1)
- YUC1 (Flavin-binding monooxygenase family protein)

Authors: Liming Lai and Xijin Ge
Collection: Literature
